M_Polyprenyl_mannose (cpd16246) in ModelSEED biochemistry

formula C11H20O12P2, charge -2, mass 406.0

Synonyms: Polyprenyl-mannose

Formed in:
- GDP-mannose + DMAPP <=> GDP + M_Polyprenyl_mannose (rxn11358)
- H+ + Trehalose 6-phosphate + M_PPM_mycolate___2_cyclopropanated_rings <=> M_Polyprenyl_mannose + M_trehalose_mycolate_phosphate_2_cyclopropanated_rings (rxn11364)
- H+ + Trehalose 6-phosphate + M_PPM_methoxy_mycolate__2_cyclopropanated_rings <=> M_Polyprenyl_mannose + M_trehalose_methoxy_mycolate_phosphate_2_cyclopropanated_rings (rxn11365)
- Trehalose 6-phosphate + M_PPM_methoxy_mycolate__1_cyclopropanated_ring <=> M_Polyprenyl_mannose + M_trehalose_methoxy_mycolate_phosphate_1_cyclopropanated_ring (rxn11366)
- Trehalose 6-phosphate + M_PPM_keto_mycolate__1_cyclopropanated_rings <=> M_Polyprenyl_mannose + M_trehalose_keto_mycolate_phosphate_1_cyclopropanated_rings (rxn11367)
- Trehalose 6-phosphate + M_PPM_keto_mycolate__2_cyclopropanated_rings <=> M_Polyprenyl_mannose + M_trehalose_keto_mycolate_phosphate_2_cyclopropanated_rings (rxn11368)
Consumed in:
- mycolate (2 cyclopropanated rings) + M_Polyprenyl_mannose <=> H+ + M_PPM_mycolate___2_cyclopropanated_rings (rxn11359)
- methoxy mycolate (2 cyclopropanated rings) + M_Polyprenyl_mannose <=> M_PPM_methoxy_mycolate__2_cyclopropanated_rings (rxn11360)
- methoxy mycolate (1 cyclopropanated ring) + M_Polyprenyl_mannose <=> H+ + M_PPM_methoxy_mycolate__1_cyclopropanated_ring (rxn11361)
- keto mycolate (1 cyclopropanated rings) + M_Polyprenyl_mannose <=> M_PPM_keto_mycolate__1_cyclopropanated_rings (rxn11362)
- keto mycolate (2 cyclopropanated rings) + M_Polyprenyl_mannose <=> H+ + M_PPM_keto_mycolate__2_cyclopropanated_rings (rxn11363)